MNXR162019: Phospholipid: diacylglycerol acyltransferase (16:0/16:1(9Z)/16:0)

Reaction: 1,2-Diacyl-sn-glycerol(16:0/16:1(9Z)) (MNXM1091511) + Phosphatidylcholine(18:2(9Z,12Z)/16:0) (MNXM1093779) = 1-18:2(9Z,12Z)-2-lysophosphatidylcholine (MNXM1091653) + Triacylglycerol (16:0/16:1(9Z)/16:0) (MNXM1094176)
Not balanced or not checked.
Compounds:
- 1,2-Diacyl-sn-glycerol(16:0/16:1(9Z)) (MNXM1091511; biggM:12dgr1601619Z)
- Phosphatidylcholine(18:2(9Z,12Z)/16:0) (MNXM1093779; biggM:pc182n6160)
- 1-18:2(9Z,12Z)-2-lysophosphatidylcholine (MNXM1091653; biggM:1agpc182)
- Triacylglycerol (16:0/16:1(9Z)/16:0) (MNXM1094176; biggM:tag1601619Z160)

The same reaction in each source database:
- BiGG PLDAGAT_PALM_HDE_PALM_PC_8_c (Phospholipid: diacylglycerol acyltransferase (16:0/16:1(9Z)/16:0)): 1-18:2(9Z,12Z)-2-lysophosphatidylcholine + Triacylglycerol (16:0/16:1(9Z)/16:0) = 1,2-Diacyl-sn-glycerol(16:0/16:1(9Z)) + Phosphatidylcholine(18:2(9Z,12Z)/16:0)
